MIBiG BGC0002695: bacillibactin, bacillibactin E, bacillibactin F

Organism: Bacillus sp. WMMC1349 (NCBI taxon 2736254)
Biosynthetic class: NRPS, Type I
Locus: JABJUQ010000007.1, positions 3416007-3432131
Annotation: completeness unknown, quality questionable.

Compounds
bacillibactin: C39H42N6O18, 882.2556 Da; SMILES Oc1cccc(c1O)C(=O)NCC(=O)N[C@@H]4C(=O)O[C@H](C)[C@H](NC(=O)CNC(=O)c2cccc(O)c2O)C(=O)O[C@H](C)[C@H](NC(=O)CNC(=O)c3cccc(O)c3O)C(=O)O[C@@H]4C; bioactivity: Antibiotic (antibacterial); structure evidence: MS/MS [doi:10.1021/acs.jnatprod.0c01170]; database ids pubchem:125349
bacillibactin E: C38H41N7O16, 851.2610 Da; SMILES C[C@@H]1[C@@H](C(=O)O[C@@H]([C@@H](C(=O)O[C@@H]([C@@H](C(=O)O1)NC(=O)CNC(=O)C2=C(C(=CC=C2)O)O)C)NC(=O)CNC(=O)C3=C(C(=CC=C3)O)O)C)NC(=O)CNC(=O)C4=CN=CC=C4; structure evidence: MS/MS [doi:10.1021/acs.jnatprod.0c01170]; database ids pubchem:169492471, npatlas:NPA033350, npatlas:NPA033350
bacillibactin F: C39H42N6O16, 850.2658 Da; SMILES C[C@@H]1[C@@H](C(=O)O[C@@H]([C@@H](C(=O)O[C@@H]([C@@H](C(=O)O1)NC(=O)CNC(=O)C2=C(C(=CC=C2)O)O)C)NC(=O)CNC(=O)C3=C(C(=CC=C3)O)O)C)NC(=O)CNC(=O)C4=CC=CC=C4; structure evidence: MS/MS [doi:10.1021/acs.jnatprod.0c01170]; database ids pubchem:169492472, npatlas:NPA033351, npatlas:NPA033351

Genes, in cluster order
HOO54_19910 (NPC94425.1; 71 aa, - strand): MbtH family NRPS accessory protein. predicted role: biosynthetic, additional
HOO54_19915 (NPC94426.1; 2380 aa, - strand): amino acid adenylation domain-containing protein. predicted role: biosynthetic; domain order Condensation_Starter - AMP-binding - PCP - Condensation_LCL - AMP-binding - PCP - Thioesterase
HOO54_19920 (NPC94427.1; 304 aa, - strand): isochorismatase family protein. predicted role: biosynthetic, additional; domain order PP-binding
HOO54_19925 (NPC94428.1; 541 aa, - strand): (2,3-dihydroxybenzoyl)adenylate synthase. predicted role: biosynthetic, additional; domain order AMP-binding; EC 2.7.7.58
dhbC (HOO54_19930, NPC94429.1; 397 aa, - strand): isochorismate synthase DhbC. predicted role: biosynthetic; domains EntC
HOO54_19935 (NPC94430.1; 256 aa, - strand): 2,3-dihydro-2,3-dihydroxybenzoate dehydrogenase. predicted role: biosynthetic; domain order PKS_KR; EC 1.3.1.28
HOO54_19940 (NPC94431.1; 285 aa, - strand): alpha/beta hydrolase. predicted role: biosynthetic, additional; domains Peptidase_S9
HOO54_19945 (NPC94432.1; 335 aa, - strand): iron ABC transporter permease. predicted role: transport
HOO54_19950 (NPC94433.1; 334 aa, - strand): iron ABC transporter permease. predicted role: transport
HOO54_19955 (NPC94434.1; 317 aa, - strand): ABC transporter substrate-binding protein. predicted role: transport

References: PMID 33337146, doi:10.1021/acs.jnatprod.0c01170, doi:10.1093/lambio/ovac026